DTNBP1(1A)-HDAC3 complex
Homo sapiens, CORUM

DTNBP1(1A) is a splice variant of DTNBP1.Dysbindin-1 formed a protein complex with HDAC3 in human neuroblastoma cells and in mouse brain. The interaction between dysbindin-1 and HDAC3 occurred in an isoform-specific manner: HDAC3 coupled with dysbindin-1A and -1B, but not -1C (PMID:25196196).

Functions: regulation of phosphorylation
Cell line: Meuroblastoma cells
Purification: coimmunoprecipitation; pull down
Reference: PMID 25196196

Subunits (2):
- HDAC3 (histone deacetylase 3): Histone deacetylase 3
- DTNBP1 (dystrobrevin binding protein 1): Dysbindin
